Organism: Homo sapiens

Regulation collected from pathway and interaction resources:
1. PROK1 (Prokineticin-1) activates [this gene product] [CellChatDB, CellPhoneDB, CellTalkDB, Fantom5, Guide2Pharma, HPMR, KEGG-MEDICUS, Ramilowski2015, SIGNOR, STRING, Wang, connectomeDB2020, iTALK, scConnect; PMID 24496457, 11886876, 12054613, 15772293]
2. PROK2 (Prokineticin-2) activates [this gene product] [CellChatDB, CellPhoneDB, CellTalkDB, Fantom5, Guide2Pharma, KEGG-MEDICUS, Ramilowski2015, STRING, connectomeDB2020, iTALK, scConnect; PMID 24496457, 12054613, 15772293, 16]
3. CASP3 (Caspase-3) inhibits [this gene product] [CA1, Cui2007, Wang; PMID 11555640]
4. CASP7 (Caspase-7) inhibits [this gene product] [CA1, Cui2007, Wang; PMID 11555640]
5. CASP8 (Caspase-8) inhibits [this gene product] [CA1, Cui2007, Wang; PMID 11555640]
6. E2F4 (Transcription factor E2F4) regulates transcription of [this gene product] [HTRIdb; PMID 17531812]
7. GLI1 (Transcription activator GLI1) induces transcription of [this gene product] [TFactS; PMID 19095649]

Intercellular roles and location: cell surface, extracellular, plasma membrane, plasma membrane transmembrane, receptor, transmembrane

Target: PROKR1
Identifier: Q8TCW9
Protein name: Prokineticin receptor 1